MNXR176283: RXN-12139.c

Reaction: (9Z,12Z,15Z)-octadecatrienoate (MNXM1108303) + O2 (MNXM735438) + 2 NADPH (MNXM738702) = 2 NADP(+) (MNXM5) + 15(16)-EpODE (MNXM9702) + H2O (WATER)
Not balanced or not checked.

The same reaction in each source database:
- ModelSEED rxn22458 (RXN-12139.c): 2 NADPH + O2 + Linolenate = H2O + 2 NADP + 15,16-epoxyoctadeca-9,12-dienoate
- ModelSEED rxn22459 (RXN-12139.v): 2 NADPH + O2 + Linolenate = H2O + 2 NADP + 15,16-epoxyoctadeca-9,12-dienoate
